Bcl2l10 (MGI:MGI:1330841)
GO-CAM causal activity model. Organism: Mus musculus.

Annotated activities:
- Bcl2l10 has identical protein binding; input Bcl2l10 [PMID 9878060]
- Bcl2l10 acts causally upstream of or within negative regulation of extrinsic apoptotic signaling pathway in absence of ligand [PMID 9878060]
- Bcl2l10 acts causally upstream of or within not extrinsic apoptotic signaling pathway via death domain receptors [PMID 11689480]
- Bcl2l10 acts causally upstream of or within positive regulation of apoptotic process [PMID 9829980]
- Bcl2l10 acts causally upstream of or within negative regulation of apoptotic process [PMID 11689480]
- Bcl2l10 acts causally upstream of or within negative regulation of intrinsic apoptotic signaling pathway [PMID 9878060]
Other statements:
- Bcl2l10 (located in membrane) [PMID 11689480]